EC 4.3.1.B2: imidazole glycerol phosphate synthase (BRENDA) (part 2 of 2)
Reaction: L-glutamine + H2O = L-glutamate + NH3

Myers, R.S.; Amaro, R.E.; Luthey-Schulten, Z.A.; Davisson, V.J. Reaction coupling through interdomain contacts in imidazole glycerol phosphate synthase (2005), Biochemistry, 44, 11974-11985.
Organisms: Saccharomyces cerevisiae
kcat/KM: 0.00042 mM-1 s-1 for L-glutamine (pH 8.0, 30°C, mutant enzyme D359A); 0.0032 mM-1 s-1 for L-glutamine (pH 8.0, 30°C, mutant enzyme K196A/D359A); 0.004 mM-1 s-1 for L-glutamine (pH 8.0, 30°C, mutant enzyme N13A); 0.016 mM-1 s-1 for N1-[(5'-phosphoribulosyl)formimino]-5-aminoimidazole-4-carboxamido-1-beta-D-ribofuranosyl 5'-phosphate (pH 8.0, 30°C, cosubstrate: L-glutamine, mutant enzyme Q397A); 0.21 mM-1 s-1 for L-glutamine (pH 8.0, 30°C, mutant enzyme Q397A); 0.51 mM-1 s-1 for N1-[(5'-phosphoribulosyl)formimino]-5-aminoimidazole-4-carboxamido-1-beta-D-ribofuranosyl 5'-phosphate (pH 8.0, 30°C, cosubstrate: L-glutamine, mutant enzyme K196A/D359A); 0.52 mM-1 s-1 for N1-[(5'-phosphoribulosyl)formimino]-5-aminoimidazole-4-carboxamido-1-beta-D-ribofuranosyl 5'-phosphate (pH 8.0, 30°C, cosubstrate: L-glutamine, mutant enzyme D359A); 1.2 mM-1 s-1 for N1-[(5'-phosphoribulosyl)formimino]-5-aminoimidazole-4-carboxamido-1-beta-D-ribofuranosyl 5'-phosphate (pH 8.0, 30°C, cosubstrate: NH4+, mutant enzyme Q397A); 1.2 mM-1 s-1 for L-glutamine (pH 8.0, 30°C, mutant enzyme K196A); 3.6 mM-1 s-1 for N1-[(5'-phosphoribulosyl)formimino]-5-aminoimidazole-4-carboxamido-1-beta-D-ribofuranosyl 5'-phosphate (pH 8.0, 30°C, cosubstrate: NH4+, mutant enzyme D359A); 3.8 mM-1 s-1 for L-glutamine (pH 8.0, 30°C, wild-type enzyme); 3.8 mM-1 s-1 for N1-[(5'-phosphoribulosyl)formimino]-5-aminoimidazole-4-carboxamido-1-beta-D-ribofuranosyl 5'-phosphate (pH 8.0, 30°C, cosubstrate: NH4+, mutant enzyme K196A/D359A); 4.9 mM-1 s-1 for N1-[(5'-phosphoribulosyl)formimino]-5-aminoimidazole-4-carboxamido-1-beta-D-ribofuranosyl 5'-phosphate (pH 8.0, 30°C, cosubstrate: NH4+, mutant enzyme N13A); 9 mM-1 s-1 for N1-[(5'-phosphoribulosyl)formimino]-5-aminoimidazole-4-carboxamido-1-beta-D-ribofuranosyl 5'-phosphate (pH 8.0, 30°C, cosubstrate: L-glutamine, mutant enzyme N13A); 14 mM-1 s-1 for N1-[(5'-phosphoribulosyl)formimino]-5-aminoimidazole-4-carboxamido-1-beta-D-ribofuranosyl 5'-phosphate (pH 8.0, 30°C, cosubstrate: NH4+, mutant enzyme K196A); 15 mM-1 s-1 for N1-[(5'-phosphoribulosyl)formimino]-5-aminoimidazole-4-carboxamido-1-beta-D-ribofuranosyl 5'-phosphate (pH 8.0, 30°C, cosubstrate: NH4+, wild-type enzyme); 1200 mM-1 s-1 for N1-[(5'-phosphoribulosyl)formimino]-5-aminoimidazole-4-carboxamido-1-beta-D-ribofuranosyl 5'-phosphate (pH 8.0, 30°C, cosubstrate: L-glutamine, wild-type enzyme); 2800 mM-1 s-1 for N1-[(5'-phosphoribulosyl)formimino]-5-aminoimidazole-4-carboxamido-1-beta-D-ribofuranosyl 5'-phosphate (pH 8.0, 30°C, cosubstrate: L-glutamine, mutant enzyme K196A)
Variants: D359A (2300fold decrease in kcat/Km of N1-[(5'-phosphoribulosyl)formimino]-5-aminoimidazole-4-carboxamido-1-beta-D-ribofuranosyl 5'-phosphate (cosubstrate: L-glutamine), 4fold decrease in kcat/Km of N1-[(5'-phosphoribulosyl)formimino]-5-aminoimidazole-4-carboxamido-1-beta-D-ribofuranosyl 5'-phosphate (cosubstrate: NH4+), 7.5fold decrease in kcat/Km of L-glutamine); K196A (0.43fold decrease in kcat/Km of N1-[(5'-phosphoribulosyl)formimino]-5-aminoimidazole-4-carboxamido-1-beta-D-ribofuranosyl 5'-phosphate (cosubstrate: L-glutamine), 1fold decrease in kcat/Km of N1-[(5'-phosphoribulosyl)formimino]-5-aminoimidazole-4-carboxamido-1-beta-D-ribofuranosyl 5'-phosphate (cosubstrate: NH4+), 3fold decrease in kcat/Km of L-glutamine); K196A/D359A (2300fold decrease in kcat/Km of N1-[(5'-phosphoribulosyl)formimino]-5-aminoimidazole-4-carboxamido-1-beta-D-ribofuranosyl 5'-phosphate (cosubstrate: L-glutamine), 4fold decrease in kcat/Km of N1-[(5'-phosphoribulosyl)formimino]-5-aminoimidazole-4-carboxamido-1-beta-D-ribofuranosyl 5'-phosphate (cosubstrate: NH4+), 1fold decrease in kcat/Km of L-glutamine); N13A (130fold decrease in kcat/Km of N1-[(5'-phosphoribulosyl)formimino]-5-aminoimidazole-4-carboxamido-1-beta-D-ribofuranosyl 5'-phosphate (cosubstrate: L-glutamine), 3fold decrease in kcat/Km of N1-[(5'-phosphoribulosyl)formimino]-5-aminoimidazole-4-carboxamido-1-beta-D-ribofuranosyl 5'-phosphate (cosubstrate: NH4+), 350fold decrease in kcat/Km of L-glutamine); Q397A (7.5fold decrease in kcat/Km of N1-[(5'-phosphoribulosyl)formimino]-5-aminoimidazole-4-carboxamido-1-beta-D-ribofuranosyl 5'-phosphate (cosubstrate: L-glutamine), 1fold decrease in kcat/Km of N1-[(5'-phosphoribulosyl)formimino]-5-aminoimidazole-4-carboxamido-1-beta-D-ribofuranosyl 5'-phosphate (cosubstrate: NH4+), 18fold decrease in kcat/Km of L-glutamine)
pH optimum: 7 (assay at)
Temperature optimum: 30 °C (assay at)
Names used: IGP synthase

Demin, O.V.; Goryanin, I.I.; Dronov, S.; Lebedeva, G.V. Kinetic model of imidazologlycerol-phosphate synthetase from Escherichia coli (2004), Biochemistry, 69, 1324-1335.
Organisms: Escherichia coli
KM: kinetic model
kcat: kinetic model
kcat/KM: kinetic model

Klem, T.J.; Chen, Y.; Davisson, V.J. Subunit interactions and glutamine utilization by Escherichia coli imidazole glycerol phosphate synthase (2001), J. Bacteriol., 182, 989-996.
Organisms: Escherichia coli
Protein: hisH (P60595), hisF (P60664) (P60595: IGP synthase glutamine amidotransferase subunit, P60664: IGP synthase cyclase subunit)
Natural substrates and products: L-glutamine + N1-[(5'-phosphoribulosyl)formimino]-5-aminoimidazole-4-carboxamido-1-beta-D-ribofuranosyl 5'-phosphate -> L-glutamate + D-erythro-1-(imidazol-4-yl)glycerol phosphate + 5-amino-1-(5-phospho-D-ribosyl)imidazole-4-carboxamide
Substrates and products: NH4+ + N1-[(5'-phosphoribulosyl)formimino]-5-aminoimidazole-4-carboxamido-1-beta-D-ribofuranosyl 5'-phosphate -> D-erythro-1-(imidazol-4-yl)glycerol phosphate + 5-amino-1-(5-phospho-D-ribosyl)imidazole-4-carboxamide
KM: 0.0125 mM for N1-[(5'-phosphoribulosyl)formimino]-5-aminoimidazole-4-carboxamido-1-beta-D-ribofuranosyl 5'-phosphate (pH 8.0, 30°C, IGP synthase enzyme with a E46G mutant subunit HisF); 0.0175 mM for N1-[(5'-phosphoribulosyl)formimino]-5-aminoimidazole-4-carboxamido-1-beta-D-ribofuranosyl 5'-phosphate (pH 8.0, 30°C, IGP synthase enzyme with a Q123R mutant subunit HisF); 0.0218 mM for N1-[(5'-phosphoribulosyl)formimino]-5-aminoimidazole-4-carboxamido-1-beta-D-ribofuranosyl 5'-phosphate (pH 8.0, 30°C, IGP synthase enzyme with a C124R mutant subunit HisF); 0.0426 mM for N1-[(5'-phosphoribulosyl)formimino]-5-aminoimidazole-4-carboxamido-1-beta-D-ribofuranosyl 5'-phosphate (pH 8.0, 30°C, IGP synthase enzyme with a R5H mutant subunit HisF); 1-1.2 mM for NH4+ (pH 8.0, 30°C, IGP synthase enzyme with a E46G mutant subunit HisF); 1-4.5 mM for L-glutamine (pH 8.0, 30°C, IGP synthase enzyme with a E46G mutant subunit HisF); 5.4 mM for L-glutamine (pH 8.0, 30°C, IGP synthase enzyme with a R5H mutant subunit HisF); 7.4 mM for NH4+ (pH 8.0, 30°C, IGP synthase enzyme with a C124R mutant subunit HisF); 13.4 mM for NH4+ (pH 8.0, 30°C, IGP synthase enzyme with a Q123R mutant subunit HisF); 14.3 mM for NH4+ (pH 8.0, 30°C, IGP synthase enzyme with a R5H mutant subunit HisF)
kcat: 0.13 s-1 for L-glutamine (pH 8.0, 30°C, IGP synthase enzyme with a R5H mutant subunit HisF); 0.19 s-1 for L-glutamine (pH 8.0, 30°C, IGP synthase enzyme with a E46G mutant subunit HisF); 3.7 s-1 for N1-[(5'-phosphoribulosyl)formimino]-5-aminoimidazole-4-carboxamido-1-beta-D-ribofuranosyl 5'-phosphate (pH 8.0, 30°C, IGP synthase enzyme with a E46G mutant subunit HisF); 4.3 s-1 for NH4+ (pH 8.0, 30°C, IGP synthase enzyme with a C124R mutant subunit HisF); 4.4 s-1 for NH4+ (pH 8.0, 30°C, IGP synthase enzyme enzyme with a E46G mutant subunit HisF); 5.2 s-1 for N1-[(5'-phosphoribulosyl)formimino]-5-aminoimidazole-4-carboxamido-1-beta-D-ribofuranosyl 5'-phosphate (pH 8.0, 30°C, IGP synthase enzyme with a C124R mutant subunit HisF); 5.2 s-1 for N1-[(5'-phosphoribulosyl)formimino]-5-aminoimidazole-4-carboxamido-1-beta-D-ribofuranosyl 5'-phosphate (pH 8.0, 30°C, IGP synthase enzyme with a R5H mutant subunit HisF); 5.3 s-1 for N1-[(5'-phosphoribulosyl)formimino]-5-aminoimidazole-4-carboxamido-1-beta-D-ribofuranosyl 5'-phosphate (pH 8.0, 30°C, IGP synthase enzyme with a Q123R mutant subunit HisF); 5.7 s-1 for NH4+ (pH 8.0, 30°C, IGP synthase enzyme with a Q123R mutant subunit HisF); 5.7 s-1 for NH4+ (pH 8.0, 30°C, IGP synthase enzyme with a R5H mutant subunit HisF)
kcat/KM: 0.013 mM-1 s-1 for L-glutamine (pH 8.0, 30°C, IGP synthase enzyme with a E46G mutant subunit HisF); 0.024 mM-1 s-1 for L-glutamine (pH 8.0, 30°C, IGP synthase enzyme with a R5H mutant subunit HisF); 0.392 mM-1 s-1 for NH4+ (pH 8.0, 30°C, IGP synthase enzyme with a E46G mutant subunit HisF); 0.399 mM-1 s-1 for NH4+ (pH 8.0, 30°C, IGP synthase enzyme with a R5H mutant subunit HisF); 0.425 mM-1 s-1 for NH4+ (pH 8.0, 30°C, IGP synthase enzyme with a Q123R mutant subunit HisF); 0.581 mM-1 s-1 for NH4+ (pH 8.0, 30°C, IGP synthase enzyme with a C124R mutant subunit HisF); 120 mM-1 s-1 for N1-[(5'-phosphoribulosyl)formimino]-5-aminoimidazole-4-carboxamido-1-beta-D-ribofuranosyl 5'-phosphate (pH 8.0, 30°C, IGP synthase enzyme with a R5H mutant subunit HisF); 240 mM-1 s-1 for N1-[(5'-phosphoribulosyl)formimino]-5-aminoimidazole-4-carboxamido-1-beta-D-ribofuranosyl 5'-phosphate (pH 8.0, 30°C, IGP synthase enzyme with a C124R mutant subunit HisF); 300 mM-1 s-1 for N1-[(5'-phosphoribulosyl)formimino]-5-aminoimidazole-4-carboxamido-1-beta-D-ribofuranosyl 5'-phosphate (pH 8.0, 30°C, IGP synthase enzyme with a E46G mutant subunit HisF); 300 mM-1 s-1 for N1-[(5'-phosphoribulosyl)formimino]-5-aminoimidazole-4-carboxamido-1-beta-D-ribofuranosyl 5'-phosphate (pH 8.0, 30°C, IGP synthase enzyme with a Q123R mutant subunit HisF)
Variants: C124R (IGP synthases formed with Q123R mutant HisF subunit has no measurable activity with glutamine in vitro); E46G (IGP synthases formed with E46G mutant HisF subunit shows 2800fold reduction in the kcat/Km ratio for glutamine); Q123R (IGP synthases formed with Q123R mutant HisF subunit has no measurable activity with glutamine in vitro); R5H (IGP synthases formed with R5H mutant HisF subunit shows 1500fold reduction in the kcat/Km ratio for glutamine)
Subunits: heterodimer
pH optimum: 8 (assay at)
Temperature optimum: 30 °C (assay at)

Omi, R.; Mizuguchi, H.; Goto, M.; Miyahara, I.; Hayashi, H.; Kagamiyama, H.; Hirotsu, K. Structure of imidazole glycerol phosphate synthase from Thermus thermophilus HB8: open-closed conformational change and ammonia tunneling (2002), J. Biochem., 132, 759-765.
Organisms: Thermus thermophilus, Thermus thermophilus HB8 / ATCC 27634 / DSM 579
Natural substrates and products: L-glutamine + N1-[(5'-phosphoribulosyl)formimino]-5-aminoimidazole-4-carboxamido-1-beta-D-ribofuranosyl 5'-phosphate -> L-glutamate + D-erythro-1-(imidazol-4-yl)glycerol phosphate + 5-amino-1-(5-phospho-D-ribosyl)imidazole-4-carboxamide (the enzyme catalyzes a step in the histidine biosynthetic pathway located at the branch point to de novo purine biosynthesis) [Thermus thermophilus, Thermus thermophilus HB8 / ATCC 27634 / DSM 579]
Substrates and products: L-glutamine + N1-[(5'-phosphoribulosyl)formimino]-5-aminoimidazole-4-carboxamido-1-beta-D-ribofuranosyl 5'-phosphate -> L-glutamate + D-erythro-1-(imidazol-4-yl)glycerol phosphate + 5-amino-1-(5-phospho-D-ribosyl)imidazole-4-carboxamide [Thermus thermophilus, Thermus thermophilus HB8 / ATCC 27634 / DSM 579]
Function: metabolism (the enzyme catalyzes the fifth step in the histidine biosynthetic pathway located at the branch point to de novo purine biosynthesis) [Thermus thermophilus]
Crystal structure: crystals are obtained by the hanging-drop vapor diffusion method at 20°C. Within two weeks, the crystals grow to full size (0.3 x 0.3 x 0.2 mm) in the space group P4(3)2(1)2 with unit cell parameters a = b = 82.2, c = 156.2 A. X-ray crystallographic study of the native enzyme at 2.3 A resolution [Thermus thermophilus]

Chittur, S.V.; Chen, Y.; Davisson, V.J. Expression and purification of imidazole glycerol phosphate synthase from Saccharomyces cerevisiae (2000), Protein Expr. Purif., 18, 366-377.
Organisms: Saccharomyces cerevisiae
Protein: HIS7 (P33734)
Natural substrates and products: L-glutamine + N1-[(5'-phosphoribulosyl)formimino]-5-aminoimidazole-4-carboxamido-1-beta-D-ribofuranosyl 5'-phosphate -> L-glutamate + D-erythro-1-(imidazol-4-yl)glycerol phosphate + 5-amino-1-(5-phospho-D-ribosyl)imidazole-4-carboxamide
Substrates and products: L-glutamine + N1-[(5'-phosphoribulosyl)formimino]-5-aminoimidazole-4-carboxamido-1-beta-D-ribofuranosyl 5'-phosphate -> L-glutamate + D-erythro-imidazole-glycerol-phosphate + 5-amino-1-(5-phospho-D-ribosyl)imidazole-4-carboxamide; the enzyme shows a low basal level glutaminase activity that can be enhanced 1000fold in the presence of a nucleotide substrate or analog
KM: 0.004 mM for N1-[(5'-phosphoribulosyl)formimino]-5-aminoimidazole-4-carboxamido-1-beta-D-ribofuranosyl 5'-phosphate (pH 7.0, 30°C); 1.7 mM for L-glutamine (pH 7.0, 30°C)
kcat: 3.9 s-1 for N1-[(5'-phosphoribulosyl)formimino]-5-aminoimidazole-4-carboxamido-1-beta-D-ribofuranosyl 5'-phosphate (pH 7.0, 30°C); 5.2 s-1 for L-glutamine (pH 7.0, 30°C)
kcat/KM: 3.1 mM-1 s-1 for L-glutamine (pH 7.0, 30°C); 950 mM-1 s-1 for N1-[(5'-phosphoribulosyl)formimino]-5-aminoimidazole-4-carboxamido-1-beta-D-ribofuranosyl 5'-phosphate (pH 7.0, 30°C)
Function: physiological function (the enzyme represents a junction between histidine biosynthesis and de novo purine biosynthesis)
Source tissue: culture condition (the production of the soluble HIS7 is highest at 25°C with 1 mM isopropyl beta-D-thiogalactopyranoside and this condition is used for the large-scale protein preparations)
Subunits: monomer (1 * 61000, SDS-PAGE, the protein is bifunctional, representing a fusion between the N-terminal HisH domain and a C-terminal HisF domain); monomer (1 * 61082, calculated from sequence, the protein is bifunctional, representing a fusion between the N-terminal HisH domain and a C-terminal HisF domain)
Molecular weight: 55000 Da (gel filtration); 61000 Da (1 * 61000, SDS-PAGE, the protein is bifunctional, representing a fusion between the N-terminal HisH domain and a C-terminal HisF domain); 61082 Da (1 * 61082, calculated from sequence, the protein is bifunctional, representing a fusion between the N-terminal HisH domain and a C-terminal HisF domain)
pH optimum: 7 (assay at)
Temperature optimum: 30 °C (assay at)
Cloning: expressed in a bacterial system under the control of T7 polymerase promoter
Names used: IGP synthase

Liebold, C.; List, F.; Kalbitzer, H.R.; Sterner, R.; Brunner, E. The interaction of ammonia and xenon with the imidazole glycerol phosphate synthase from Thermotoga maritima as detected by NMR spectroscopy (2010), Protein Sci., 19, 1774-1782.
Organisms: Thermotoga maritima
Substrates and products: L-glutamine + N1-[(5'-phosphoribulosyl)formimino]-5-aminoimidazole-4-carboxamido-1-beta-D-ribofuranosyl 5'-phosphate -> L-glutamate + D-erythro-1-(imidazol-4-yl)glycerol phosphate + 5-amino-1-(5-phospho-D-ribosyl)imidazole-4-carboxamide; NH4+ + N1-[(5'-phosphoribulosyl)formimino]-5-aminoimidazole-4-carboxamido-1-beta-D-ribofuranosyl 5'-phosphate -> D-erythro-1-(imidazol-4-yl)glycerol phosphate + 5-amino-1-(5-phospho-D-ribosyl)imidazole-4-carboxamide
KM: 0.002 mM for N1-[(5'-phosphoribulosyl)formimino]-5-aminoimidazole-4-carboxamido-1-beta-D-ribofuranosyl 5'-phosphate (pH 8.0, 25°C, cosubstrate: L-glutamine, wild-type enzyme); 0.0028 mM for N1-[(5'-phosphoribulosyl)formimino]-5-aminoimidazole-4-carboxamido-1-beta-D-ribofuranosyl 5'-phosphate (pH 8.0, 25°C, cosubstrate: L-glutamine, HisH/HisF holoenzyme with a T78M mutant subunit HisF); 0.0036 mM for N1-[(5'-phosphoribulosyl)formimino]-5-aminoimidazole-4-carboxamido-1-beta-D-ribofuranosyl 5'-phosphate (pH 8.0, 25°C, cosubstrate: NH4+, wild-type enzyme); 0.0059 mM for N1-[(5'-phosphoribulosyl)formimino]-5-aminoimidazole-4-carboxamido-1-beta-D-ribofuranosyl 5'-phosphate (pH 8.0, 25°C, cosubstrate: NH4+, HisH/HisF holoenzyme with a T78M mutant subunit HisF)
kcat: 1.1 s-1 for N1-[(5'-phosphoribulosyl)formimino]-5-aminoimidazole-4-carboxamido-1-beta-D-ribofuranosyl 5'-phosphate (pH 8.0, 25°C, cosubstrate: L-glutamine, wild-type enzyme); 1.2 s-1 for N1-[(5'-phosphoribulosyl)formimino]-5-aminoimidazole-4-carboxamido-1-beta-D-ribofuranosyl 5'-phosphate (pH 8.0, 25°C, cosubstrate: NH4+, wild-type enzyme)
Variants: T78M (the mutation does not impair substrate binding to the active site of HisF)
pH optimum: 8 (assay at)
Temperature optimum: 25 °C (assay at)
Cloning: expression in Escherichia coli

Douangamath, A.; Walker, M.; Beismann-Driemeyer, S.; Vega-Fernandez, M.C.; Sterner, R.; Wilmanns, M. Structural evidence for ammonia tunneling across the (beta alpha)(8) barrel of the imidazole glycerol phosphate synthase bienzyme complex (2002), Structure, 10, 185-193.
Organisms: Thermotoga maritima, Thermotoga maritima DSM 3109
Protein: hisH (Q9X0C8), hisF (Q9X0C6) (Q9X0C8: subunit HisH, Q9X0C6: subunit HisF) [Thermotoga maritima, Thermotoga maritima DSM 3109]
Substrates and products: L-glutamine + N1-[(5'-phosphoribulosyl)formimino]-5-aminoimidazole-4-carboxamido-1-beta-D-ribofuranosyl 5'-monophosphate -> L-glutamate + D-erythro-1-(imidazol-4-yl)glycerol phosphate + 5-amino-1-(5-phospho-D-ribosyl)imidazole-4-carboxamide (the enzyme catalyzes two different reactions at two separate active sites. At the glutaminase active site, glutamine is hydrolyzed to glutamate and ammonia, which, at the synthase active site, reacts with the acceptor substrate N1-[(5'-phosphoribulosyl)formimino]-5-aminoimidazole-4-carboxamido-1-beta-D-ribofuranosyl 5'-monophosphate. Ammonia is channeled between glutaminase and synthase active sites) [Thermotoga maritima, Thermotoga maritima DSM 3109]
Function: metabolism (key metabolic enzyme,which links amino acid and nucleottide biosynthesis. It uses the substrates glutamine and N'-[(5-phosphoribulosyl)formimino]-5-aminoimidazole-4-carboxamide-ribonucleotide to catalyze the closure of the imidazole ring within histidine biosynthesis and additionally provides 5-aminoimidazole-4-carboxamide ribotide for use in the de novo synthesis of purines) [Thermotoga maritima]
Crystal structure: vapor diffusion method is used to obtain crystals with a rod-like morphology of a maximum size of about 0.4 x 0.2 x 0.2 mm3. Crystal structure of the heterodimeric bienzyme ImGP synthase comprising the glutaminase subunit HisH and the cyclase subunit HisF, at 2.4 A resolution. [Thermotoga maritima]
Names used: ImGP synthase [Thermotoga maritima]

Chaudhuri, B.N.; Lange, S.C.; Myers, R.S.; Chittur, S.V.; Davisson, V.J.; Smith, J.L. Crystal structure of imidazole glycerol phosphate synthase: a tunnel through a (beta/alpha)8 barrel joins two active sites (2001), Structure, 9, 987-997.
Organisms: Saccharomyces cerevisiae
Protein: HIS7 (P33734)
Substrates and products: L-glutamine + N1-[(5'-phosphoribulosyl)formimino]-5-aminoimidazole-4-carboxamido-1-beta-D-ribofuranosyl 5'-phosphate -> L-glutamate + D-erythro-1-(imidazol-4-yl)glycerol phosphate + 5-amino-1-(5-phospho-D-ribosyl)imidazole-4-carboxamide; NH4+ + N1-[(5'-phosphoribulosyl)formimino]-5-aminoimidazole-4-carboxamido-1-beta-D-ribofuranosyl 5'-phosphate -> D-erythro-1-(imidazol-4-yl)glycerol phosphate + 5-amino-1-(5-phospho-D-ribosyl)imidazole-4-carboxamide
Inhibitors (-): acivicin
Crystal structure: crystallization at 20°C by hanging-drop vapor diffusion from a 1:1 mixture of protein solution and reservoir solution [22%28% polyethylene glycol MME 5000, 0.1 M MES (pH 6.57.0), and 0.2 M (NH4)2SO4]. Crystals grow in 710 days to an average size of 0.12 * 0.12 * 0.08 mM. The 2.1 A crystal structure of imidazole glycerol phosphate synthase reveals extensive interaction of the glutaminase and cyclase catalytic domains. At the domain interface, the glutaminase active site points into the bottomof the (beta/alpha)8 barrel of the cyclase domain. An ammonia tunnel through the (beta/alpha)8 barrel connects the glutaminase docking site at the bottom to the cyclase active site at the top. A conserved gate of four charged residues controls access to the tunnel
Names used: IGPS

Beismann-Driemeyer, S.; Sterner, R. Imidazole glycerol phosphate synthase from Thermotoga maritima. Quaternary structure, steady-state kinetics, and reaction mechanism of the bienzyme complex (2001), J. Biol. Chem., 276, 20387-20396 .
Organisms: Thermotoga maritima, Thermotoga maritima DSM 3109
Protein: hisH (Q9X0C8), hisF (Q9X0C6) (Q9X0C8: subunit HisH, Q9X0C6: subunit HisF) [Thermotoga maritima, Thermotoga maritima DSM 3109]
Substrates and products: L-glutamine + H2O -> L-glutamate + NH3 (the enzyme constitutes a bienzyme complex of the glutaminase subunit HisH and the synthase subunit HisF. Nascent ammonia produced by HisH reacts at the active site of HisF with N'-((5'-phosphoribulosyl)formimino)-5-aminoimidazole-4-carboxamide-ribonucleotide to yield the products imidazoleglycerol phosphate and 5-aminoimidazole-4-carboxamide ribotide. Isolated subunit HisH shows no detectable glutaminase activity but is stimulated by complex formation with subunit HisF to which either the product imidazole glycerol phosphate or a substrate analogue are bound) [Thermotoga maritima, Thermotoga maritima DSM 3109]; L-glutamine + N1-[(5'-phosphoribulosyl)formimino]-5-aminoimidazole-4-carboxamido-1-beta-D-ribofuranosyl 5'-monophosphate -> L-glutamate + D-erythro-1-(imidazol-4-yl)glycerol phosphate + 5-amino-1-(5-phospho-D-ribosyl)imidazole-4-carboxamide (the enzyme constitutes a bienzyme complex of the glutaminase subunit HisH and the synthase subunit HisF. Nascent ammonia produced by HisH reacts at the active site of HisF with N'-((5'-phosphoribulosyl)formimino)-5-aminoimidazole-4-carboxamide-ribonucleotide to yield the products imidazole glycerol phosphate and 5-aminoimidazole-4-carboxamide ribotide. Isolated subunit HisH shows no detectable glutaminase activity but is stimulated by complex formation with subunit HisF to which either the product imidazole glycerol phosphate or a substrate analogue are bound) [Thermotoga maritima, Thermotoga maritima DSM 3109]; N1-[(5'-phosphoribulosyl)formimino]-5-aminoimidazole-4-carboxamido-1-beta-D-ribofuranosyl 5'-phosphate + NH3 -> D-erythro-1-(imidazol-4-yl)glycerol phosphate + 5-amino-1-(5-phospho-D-ribosyl)imidazole-4-carboxamide (the enzyme constitutes a bienzyme complex of the glutaminase subunit HisH and the synthase subunit HisF. Nascent ammonia produced by HisH reacts at the active site of HisF with N'-((5'-phosphoribulosyl)formimino)-5-aminoimidazole-4-carboxamide-ribonucleotide to yield the products imidazole glycerol phosphate and 5-aminoimidazole-4-carboxamide ribotide. Isolated subunit HisH shows no detectable glutaminase activity but is stimulated by complex formation with subunit HisF to which either the product imidazole glycerol phosphate or a substrate analogue are bound) [Thermotoga maritima, Thermotoga maritima DSM 3109]
KM: 0.0015 mM for N1-[(5'-phosphoribulosyl)formimino]-5-aminoimidazole-4-carboxamido-1-beta-D-ribofuranosyl 5'-monophosphate (pH 8.5, 25°C) [Thermotoga maritima]; 0.32 mM for L-glutamine (pH 8.5, 25°C) [Thermotoga maritima]
kcat: 0.4 s-1 for L-glutamine (pH 8.5, 25°C) [Thermotoga maritima]; 0.8 s-1 for N1-[(5'-phosphoribulosyl)formimino]-5-aminoimidazole-4-carboxamido-1-beta-D-ribofuranosyl 5'-monophosphate (pH 8.5, 25°C) [Thermotoga maritima]
kcat/KM: 0.0006 mM-1 s-1 for N1-[(5'-phosphoribulosyl)formimino]-5-aminoimidazole-4-carboxamido-1-beta-D-ribofuranosyl 5'-monophosphate (pH 8.5, 25°C) [Thermotoga maritima]; 1.4 mM-1 s-1 for L-glutamine (pH 8.5, 25°C) [Thermotoga maritima]
Function: metabolism (the enzyme links histidine and de novo purine biosynthesis) [Thermotoga maritima]
Variants: C9A (mutation in subunit HisF. Catalytic efficiencies kcat/Km of both isolated and complexed mutant subunit HisF is not significantly different from wild-type HisF) [Thermotoga maritima]; D11N (mutation in subunit HisF. Catalytic efficiency kcat/Km for N1-[(5'-phosphoribulosyl)formimino]-5-aminoimidazole-4-carboxamido-1-beta-D-ribofuranosyl 5'-monophosphate is decreased by approximately 5 orders of magnitude) [Thermotoga maritima]; D130N (the kcat value is reduced by a factor of about 400-500, and the Km for N1-[(5'-phosphoribulosyl)formimino]-5-aminoimidazole-4-carboxamido-1-beta-D-ribofuranosyl 5'-monophosphate is increased almost 20fold. Catalytic efficiency kcat/Km for N1-[(5'-phosphoribulosyl)formimino]-5-aminoimidazole-4-carboxamido-1-beta-D-ribofuranosyl 5'-monophosphate is decreased by approximately 5 orders of magnitude) [Thermotoga maritima]; D176N (mutation in subunit HisF. The variant tHisF_D176N shows a 40-50 fold decrease in kcat, both in isolated form and in complex with tHisH) [Thermotoga maritima]; D183N (mutation in subunit HisF. Catalytic efficiencies kcat/Km of both isolated and complexed mutant subunit HisF is not significantly different from wild-type HisF) [Thermotoga maritima]; D51N (mutation in subunit HisF. Catalytic efficiencies kcat/Km of both isolated and complexed mutant subunit HisF is not significantly different from wild-type HisF) [Thermotoga maritima]; K19S (mutation in subunit HisF. The ammonia-dependent reactions of isolated subunit HisF_K19S is similarly efficient as that of wild-type HisF. The efficiencies of the glutamine-dependent reactions of the tHisHtHisF_K19S complex are significantly impaired) [Thermotoga maritima]; eight conserved amino acids at the putative active site of subunit HisF are exchanged by site-directed mutagenesis, and the purified variants are investigated by steady state kinetics. Aspartate 11 appears to be essential for the synthase activity both in vitro and in vivo, and aspartate 130 can be partially replaced only by glutamate [Thermotoga maritima]; N103A (mutation in subunit HisF. Catalytic efficiencies kcat/Km of both isolated and complexed mutant subunit HisF is not significantly different from wild-type HisF) [Thermotoga maritima]
pH optimum: 8.5 (assay at) [Thermotoga maritima]
Temperature optimum: 25 °C (assay at) [Thermotoga maritima]
Cloning: subunits HisH and HisF from Thermotoga maritima are produced in Escherichia coli [Thermotoga maritima]
Purification: subunits HisH and HisF from Thermotoga maritima are produced in Escherichia coli and purified. Wild-type and active site mutants [Thermotoga maritima]